Organism: Homo sapiens

Regulation collected from pathway and interaction resources:
ADRM1+PSMA1+PSMA2+PSMA3+PSMA4+PSMA5+PSMA6+PSMA7+PSMB1+PSMB2+PSMB3+PSMB4+PSMB5+PSMB6+PSMB7+PSMC1+PSMC2+PSMC3+PSMC4+PSMC5+PSMC6+PSMD1+PSMD11+PSMD12+PSMD13+PSMD14+PSMD2+PSMD3+PSMD4+PSMD6+PSMD7+PSMD8+SEM1 complex inhibits [this complex] [SIGNOR; PMID 15571818]

Target: BPLF1+UBC
Identifier: complex of P03186_P0CG48